Regulon: SoxR regulon
Species: Roseovarius nubinhibens ISM
Database: RegPrecise 3
Biological process: Superoxide stress response
Effector: Paraquat
Regulator family: MerR
Regulator locus tag: ISM_04630
Regulog: SoxR - Rhodobacterales
Regulator type: Transcription factor
Regulation mode: activator (repressor)
Size: 2 genes in 2 operons
Method: comparative genomics reconstruction; positions are relative to the first gene's start codon

Regulated operons:
- soxR. Site: TTCTCAAGTTAACTTGAGAT at -36 (score 6.5). Genes: soxR (ISM_04630): Redox-sensitive transcriptional activator, MerR family.
- PF00903. Site: ATCTCAAGTTAACTTGAGAA at -62 (score 6.5). Genes: PF00903 (ISM_04625): Glyoxalase/bleomycin resistance protein/dioxygenase.
